# 1'-Hydroxy-gamma-carotene
KEGG compound C15859

Properties:
  Formula: C40H58O
  Exact mass: 554.4488
  Mol weight: 554.89

Reactions:
  gamma-Carotene + H2O <=> 1'-Hydroxy-gamma-carotene (R07516, EC 4.2.1.131)
  1'-Hydroxy-gamma-carotene <=> 1'-Hydroxytorulene (R07517, EC 1.14.99.-)
  1'-Hydroxy-gamma-carotene <=> 1'-Hydroxy-gamma-carotene glucoside (R07546)
  1'-Hydroxy-gamma-carotene <=> 1'-Hydroxy-1',2'-dihydro-beta,psi-caroten-4'-one (R12752)

Pathways:
  Carotenoid biosynthesis (map00906)
  Metabolic pathways (map01100)
  Biosynthesis of secondary metabolites (map01110)

Classification:
  Lipids > PR  Prenol lipids > PR01 Isoprenoids > PR0107 C40 isoprenoids (tetraterpenes)

Cross-references:
  PubChem: 47205179
  ChEBI: 80133
  LIPIDMAPS: LMPR01070118
  KNApSAcK: C00022847
  NIKKAJI: J15.092D
